peptidoglycan biosynthesis II (staphylococci)

Source: MetaCyc pathway diagram

Processes:
1. UDP-N-acetyl-α-D-glucosamine + phosphoenolpyruvate => UDP-N-acetyl-α-D-glucosamine-enolpyruvate + phosphate
   catalysed by: MurA (inhibited by UDP-N-acetyl-α-D-glucosamine 3'-phosphate, fosfomycin, bromoacetate, UDP-N-acetyl-α-D-muramate); MurA (inhibited by fosfomycin); MurA; MurZ (inhibited by fosfomycin)
2. NADPH + H+ + UDP-N-acetyl-α-D-glucosamine-enolpyruvate => UDP-N-acetyl-α-D-muramate + NADP+
   catalysed by: MurB
3. UDP-N-acetyl-α-D-muramate + ala + ATP => ADP + phosphate + UDP-N-acetyl-α-D-muramoyl-L-alanine + H+
   catalysed by: MurC; MurC (needs or is activated by Mg2+, Mn2+) (inhibited by 3-chloro-L-alanine, 3-nitrilo-L-alanine, β-fluoro-L-alanine)
4. glu <=> D-glt
   catalysed by: MurI (needs or is activated by UDP-N-acetyl-α-D-muramoyl-L-alanine); MurI; MurI (inhibited by 3-chloro-D-alanine)
5. D-glt + UDP-N-acetyl-α-D-muramoyl-L-alanine + ATP => phosphate + ADP + UDP-N-acetyl-α-D-muramoyl-L-alanyl-D-glutamate + H+
   catalysed by: MurD (needs or is activated by Mg2+, Mn2+, Co2+); MurD; MurD (needs or is activated by Mg2+, K+) (inhibited by UDP-N-acetyl-α-D-muramoyl-L-alanyl-D-glutamate, DDP-N-acetylmuramoyl-L-alanyl-D-glutamate, phosphate)
6. lys + UDP-N-acetyl-α-D-muramoyl-L-alanyl-D-glutamate + ATP => H+ + UDP-N-acetyl-α-D-muramoyl-L-alanyl-γ-D-glutamyl-L-lysine + ADP + phosphate
   catalysed by: MurE
7. ATP + 2 D-ala => phosphate + ADP + H+ + D-alanyl-D-alanine
   catalysed by: Ddl (inhibited by D-cycloserine); Ddl (needs or is activated by K+) (inhibited by D-cycloserine); DdlA (inhibited by D-cycloserine, an aminoalkylphosphinate, D-alanyl-D-alanine); DdlB (inhibited by an aminoalkylphosphinate, D-cycloserine, D-alanyl-D-alanine)
8. D-alanyl-D-alanine + ATP + UDP-N-acetyl-α-D-muramoyl-L-alanyl-γ-D-glutamyl-L-lysine => UDP-N-acetyl-α-D-muramoyl-L-alanyl-γ-D-glutamyl-L-lysyl-D-alanyl-D-alanine + ADP + phosphate + H+
   catalysed by: MurF
9. UDP-N-acetyl-α-D-muramoyl-L-alanyl-γ-D-glutamyl-L-lysyl-D-alanyl-D-alanine + di-trans,octa-cis-undecaprenyl phosphate <=> UMP + undecaprenyl-diphospho-N-acetylmuramoyl-L-alanyl-γ-D-glutamyl-L-lysyl- D-alanyl-D-alanine
   catalysed by: MraY [plasma membrane] (inhibited by a tunicamycin [plasma membrane])
10. undecaprenyl-diphospho-N-acetylmuramoyl-L-alanyl-γ-D-glutamyl-L-lysyl- D-alanyl-D-alanine + UDP-N-acetyl-α-D-glucosamine => UDP + H+ + ditrans,octacis-undecaprenyldiphospho-N-acetyl-(N-acetyl-β-D-glucosaminyl)muramoyl-L-alanyl-γ-D-glutamyl-L-lysyl-D-alanyl-D-alanine
   catalysed by: MurG [plasma membrane]
11. ditrans,octacis-undecaprenyldiphospho-N-acetyl-(N-acetyl-β-D-glucosaminyl)muramoyl-L-alanyl-γ-D-glutamyl-L-lysyl-D-alanyl-D-alanine + ammonium => H2O + ditrans,octacis-undecaprenyldiphospho-N-acetyl-(N-acetylglucosaminyl)muramoyl-L-alanyl-γ-D-isoglutaminyl-L-lysyl-D-alanyl-D-alanine
   catalysed by: peptidoglycan glutamate amidase
12. ditrans,octacis-undecaprenyldiphospho-N-acetyl-(N-acetylglucosaminyl)muramoyl-L-alanyl-γ-D-isoglutaminyl-L-lysyl-D-alanyl-D-alanine + a glycyl-[tRNAGly] => H+ + a tRNAGly + ditrans,octacis-undecaprenyldiphospho-N-acetyl-(N-acetylglucosaminyl)muramoyl-L-alanyl-γ-D-isoglutaminyl-L-lysyl-(N6-glycyl)-D-alanyl-D-alanine
   catalysed by: FemX
13. 2 a glycyl-[tRNAGly] + ditrans,octacis-undecaprenyldiphospho-N-acetyl-(N-acetylglucosaminyl)muramoyl-L-alanyl-γ-D-isoglutaminyl-L-lysyl-(N6-glycyl)-D-alanyl-D-alanine => 2 H+ + 2 a tRNAGly + ditrans,octacis-undecaprenyldiphospho-N-acetyl-(N-acetylglucosaminyl)muramoyl-L-alanyl-γ-D-isoglutaminyl-L-lysyl-(glycyl)3-D-alanyl-D-alanine
   catalysed by: FemA
14. ditrans,octacis-undecaprenyldiphospho-N-acetyl-(N-acetylglucosaminyl)muramoyl-L-alanyl-γ-D-isoglutaminyl-L-lysyl-(glycyl)3-D-alanyl-D-alanine + 2 a glycyl-[tRNAGly] => 2 a tRNAGly + ditrans,octacis-undecaprenyldiphospho-N-acetyl-(N-acetylglucosaminyl)muramoyl-L-alanyl-γ-D-isoglutaminyl-L-lysyl-(glycyl)5-D-alanyl-D-alanine + 2 H+
   catalysed by: FemB
15. a peptidoglycan with (L-alanyl-γ-D-glutamyl-L-lysyl-D-alanyl-D-alanine) pentapeptide + ditrans,octacis-undecaprenyldiphospho-N-acetyl-(N-acetyl-β-D-glucosaminyl)muramoyl-L-alanyl-γ-D-glutamyl-L-lysyl-D-alanyl-D-alanine => a peptidoglycan with (L-alanyl-γ-D-glutamyl-L-lysyl-D-alanyl-D-alanine) pentapeptide + di-trans,octa-cis-undecaprenyl diphosphate
   catalysed by: Mgt; PBP2 D,D-transpeptidase (inhibited by a β-lactam, methicillin)
16. 2 ditrans,octacis-undecaprenyldiphospho-N-acetyl-(N-acetylglucosaminyl)muramoyl-L-alanyl-γ-D-isoglutaminyl-L-lysyl-(glycyl)5-D-alanyl-D-alanine => di-trans,octa-cis-undecaprenyl diphosphate + a peptidoglycan dimer (S. aureus) + H+
   catalysed by: PBP2 D,D-transpeptidase (needs or is activated by Ca2+, Mg2+, Mn2+) (inhibited by moenomycin); Mgt (inhibited by moenomycin)
17. 2 a peptidoglycan dimer (S. aureus) => a peptidoglycan with D,D cross-link (S. aureus) + D-ala
   catalysed by: PbpA; PbpD; MecA [plasma membrane]; PbpC [plasma membrane]; PBP2 D,D-transpeptidase

Identifier: PWY-5265
